Cd52 (MGI:MGI:1346088)
GO-CAM causal activity model. Organism: Mus musculus.

Annotated activities:
- Cd52 acts causally upstream of or within response to bacterium [expression pattern: PMID 23012479]
Other statements:
- Cd52 (located in sperm midpiece) [direct assay: PMID 18782223]